Ortholog: norbelladine O-methyltransferase
KEGG ortholog K21311
Symbol: N4OMT
EC: 2.1.1.336

Reactions catalysed
  Norbelladine + S-Adenosyl-L-methionine <=> 4'-O-Methylnorbelladine + S-Adenosyl-L-homocysteine (R08437)

Pathways
  Isoquinoline alkaloid biosynthesis (map00950)
  Biosynthesis of secondary metabolites (map01110)

Functional classification
  Enzymes > 2. Transferases > 2.1  Transferring one-carbon groups > 2.1.1  Methyltransferases > 2.1.1.336  norbelladine O-methyltransferase

References
  Kilgore MB et al. Cloning and characterization of a norbelladine 4'-O-methyltransferase involved in the biosynthesis of the Alzheimer's drug galanthamine in Narcissus sp. aff. pseudonarcissus. PLoS One 9:e103223 (2014) doi:10.1371/journal.pone.0103223
